A drug

[Properties]
  Formula: C35H53NO3
  Exact mass: 535.4025
  Mol weight: 535.80

[Efficacy]
  Microcirculation sysutem activator, Supplement (vitamin E)

[Class]
  Hypolipidemic agent
  DG01946  Hypolipidemic agent

Name of this drug: Tocopherol nicotinate (JP19)
KEGG drug D01530
Also called: dl-alpha-Tocopherol nicotinate; Juvela nicotinate (TN)

[Classification]
  Anatomical Therapeutic Chemical (ATC) classification > A ALIMENTARY TRACT AND METABOLISM > A11 VITAMINS > A11H OTHER PLAIN VITAMIN PREPARATIONS > A11HA Other plain vitamin preparations > A11HA03 Tocopherol (vit E)
  Therapeutic category of drugs in Japan > 2  Agents affecting individual organs > 21  Cardiovascular agents > 219  Miscellaneous > 2190  Miscellaneous
  Classification of Japanese OTC drugs > Nourishing tonics and health supplements > 34 Vitamin E based drugs
  Drug groups > Hypolipidemic agent > DG01946  Hypolipidemic agent
  Drug classes > Cardiovascular agent > DG01946  Hypolipidemic agent
  Drugs listed in the Japanese Pharmacopoeia > Chemicals

[Comment]
  Same as: C12981
  Therapeutic category: 2190
  ATC code: A11HA03
  Chemical structure group: DG00129
  Product (DG00129): D01530<JP> D01735<JP>

[Cross-references]
  CAS: 51898-34-1
  PubChem: 7848593
  ChEBI: 32239
  LigandBox: D01530
  J-GLOBAL: J299.341D
